Arhgef7 (MGI:MGI:1860493)
Organism: Mus musculus
Type: Gene Ontology causal activity model

Annotated activities:
- Arhgef7 has guanyl-nucleotide exchange factor activity [direct assay: PMID 21828338]
- Arhgef7 acts causally upstream of or within positive regulation of protein binding [mutant phenotype: PMID 21828338]
- Arhgef7 acts causally upstream of or within hematopoietic progenitor cell differentiation [genetic interaction: PMID 24029230]
- Arhgef7 acts causally upstream of or within positive regulation of growth hormone secretion [mutant phenotype: PMID 21828338]
- Arhgef7 acts causally upstream of or within positive regulation of GTPase activity [mutant phenotype: PMID 21828338]
- Arhgef7 has protein binding; input Git1 [physical interaction: PMID 10428811]
- Arhgef7 has protein binding; input Cdc42 [physical interaction: PMID 21828338]
Other statements:
- Arhgef7 (located in cytosol) [direct assay: PMID 21828338]
- Arhgef7 (located in plasma membrane) [direct assay: PMID 21828338]
- Arhgef7 (located in storage vacuole) [direct assay: PMID 21828338]